SynGO synapse annotation of Atp6v1b2
GO-CAM causal activity model. Organism: Rattus norvegicus.
Rationale: This annotation is part of a systematic annotation of all synaptic vesicle V-ATPases. Rationale: The luminal V-ATPase is known to be present in the membrane of synaptic vesicles where it drives the import of neurotransmitter molecules via a range of antiporter protein complexes (PMID:28383767). The mammalian V-ATPases consists of a peripheral V1 domain and an integral V0 domain (PMID: 16524922). Two-step differential centrifugation and a high-affinity effector protein SidK was used to purify mammalian V-ATPase subunit homologs from synaptic vesicles of rat brain. SDS-PAGE was used to isolate V-ATPase subunits (Fig1B and S1A) and was subjected to mass spectrometry for subunit identification (Fig1C and S1B). Cryogenic Electron Microscopy was used to yield 3D atomic maps of the V-ATPase V1 (Fig 1D, 2A, S5 and S7) and V0 subunits (Fig3A) and demonstrates that ATP6V1B2 is part of the V1 domain of mammalian V-ATPase. - Based on the constructed 3D cryogenic electron microscopic model , the "extrinsic component of ... membrane" term was chosen.. Experimental description: Membranes enriched for synaptic vesicles were collected from adult Norwegian rat brains. SidK1-278-3xFLAG solution applied to agarose beads and centrifuged. The flow through was then subjected to SDS-PAGE, mass spectropmetry and cryoEM.
Gene products: Atp6v1b2

Annotated activities:
1. activity of Atp6v1b2 [PMID 32165585]
   occurs in: extrinsic component of synaptic vesicle membrane [PMID 32165585]